Organism: Listeria monocytogenes serotype 4b (strain CLIP80459)

Member: D-alanine--D-alanyl carrier protein ligase, gene dltA (Lm4b_00994), UniProt C1L1P5, EC 6.2.1.54
  holo-[D-alanyl-carrier protein] + D-alanine + ATP = D-alanyl-[D-alanyl-carrier protein] + AMP + diphosphate [RHEA:55132]
  Location: Cytoplasm
  Evidence for the pathway: by sequence model
Member: D-alanyl carrier protein, gene dltC (Lm4b_00992), UniProt C1L1P3
  Location: Cytoplasm
  Function: Carrier protein involved in the D-alanylation of lipoteichoic acid (LTA). The loading of thioester-linked D-alanine onto DltC is catalyzed by D-alanine--D-alanyl carrier protein ligase DltA. The DltC-carried D-alanyl group is further transferred to cell membrane phosphatidylglycerol (PG) by forming an ester bond, probably catalyzed by DltD. D-alanylation of LTA plays an important role in modulating the properties of the cell wall in Gram-positive bacteria, influencing the net charge of the cell wall.
  Evidence for the pathway: by sequence model

Pathway: lipoteichoic acid biosynthesis (cell wall biogenesis) in Listeria monocytogenes serotype 4b (strain CLIP80459).
